iron-siderophore transport system substrate-binding protein
KEGG ortholog K25109
Symbol: sirA, fecB, cbrA

[Functional classification]
  KEGG Orthology (KO) > Brite Hierarchies > Protein families: signaling and cellular processes > Transporters
  Transporters > ABC transporters, prokaryotic type > Metallic cation, iron-siderophore and vitamin B12 transporters > Iron-siderophore transporter

[Genes in model organisms]
  Bacillus subtilis subsp. subtilis 168: yfiY
  Synechocystis sp. PCC 6803: fecB

[Cross-references]
  COG: COG0614
  TC: 3.A.1.14.4 3.A.1.14.24 3.A.1.14.28

[References]
  Dale SE et al. Involvement of SirABC in iron-siderophore import in Staphylococcus aureus. J Bacteriol 186:8356-62 (2004) doi:10.1128/JB.186.24.8356-8362.2004
  Heinrichs JH et al. Identification and characterization of SirA, an iron-regulated protein from Staphylococcus aureus. J Bacteriol 181:1436-43 (1999) doi:10.1128/JB.181.5.1436-1443.1999
  Obando S TA et al. A Cluster of Five Genes Essential for the Utilization of Dihydroxamate Xenosiderophores in Synechocystis sp. PCC 6803. Curr Microbiol 75:1165-1173 (2018) doi:10.1007/s00284-018-1505-1
  Mahe B et al. Differential expression of two siderophore-dependent iron-acquisition pathways in Erwinia chrysanthemi 3937: characterization of a novel ferrisiderophore permease  of the ABC transporter family. Mol Microbiol 18:33-43 (1995) PMID:8596459
